CPSF6: innate immunity interactions
Curated in InnateDB. Organism: Homo sapiens.

CPSF6 interacts with PLSCR1 (physical association). pull down, T cell, embryonic kidney cell line, PMID 16189514; affinity chromatography technology, PMID 16189514
EZH2 interacts with CPSF6 (physical association). anti bait coimmunoprecipitation, epithelial cell, prostate gland, PMID 24457600; affinity chromatography technology, PMID 24457600
SUZ12 interacts with CPSF6 (physical association). anti bait coimmunoprecipitation, epithelial cell, prostate gland, PMID 24457600; affinity chromatography technology, PMID 24457600
WWP1 interacts with CPSF6 (physical association). pull down, T cell, embryonic kidney cell line, PMID 16189514; affinity chromatography technology, PMID 16189514